Organism: Homo sapiens

Components:
- HTR3E (5-hydroxytryptamine receptor 3E, UniProt A5X5Y0)
- HTR3A (5-hydroxytryptamine receptor 3A, UniProt P46098)

Ligands: serotonin (5-hydroxytryptamine, CHEBI:28790)
Disease: Schizophrenia [MONDO:0005090]: A severe emotional disorder of psychotic depth characteristically marked by a retreat from reality with delusion formation, HALLUCINATIONS, emotional disharmony, and regressive behaviour.; Depression [EFO:0003761]: Severe mental disorder with onset in MIDDLE AGE, marked by withdrawl, abnormal affect, disturbed intellectual processes, and there may be regression.; Bipolar disorder [MONDO:0004985]: A major affective disorder marked by severe mood swings (manic or major depressive episodes) and a tendency to remission and recurrence.; Post-operative nausea and vomiting [EFO:0004888]: Emesis and queasiness occurring after anesthesia.; Chemotherapy-induced nausea and vomiting [EFO:0006911]: Emesis and queasiness occurring after chemotherapy.; Radiation-induced nausea and vomiting [EFO:0006912]: Emesis and queasiness occurring after radiotherapy.
Reactome: R-HSA-6792754
ChEMBL targets: CHEMBL4296087
Evidence: physical interaction evidence used in manual assertion (ECO:0000353); intact:EBI-11163682
References: PMID 24528238, PMID 17392525

Complex: 5-hydroxytryptamine-3A/E receptor complex
Complex Portal accession: CPX-273
Also called: 5-hydroxytryptamine 3A/E receptor complex; 5-hydroxytryptamine-gated receptor channel; 5-hydroxytryptamine-gated receptor 3A/E complex; 5-HT3-A/E receptor complex; 5HT-3A/E receptor complex; 5HT3-A/E receptor complex; 5-HT-3A/ER complex; 5HT3A/E-R complex; HT-R3A/E complex; HTR3A/E complex; Serotonin-3A/E receptor complex; 5-HT3A/E-R complex; Serotonin 3A/E receptor complex; Serotonin receptor 3A/E complex; Serotonin-gated receptor 3A/E complex; Serotonin-activated receptor 3A/E complex; 5-HT-3A/E receptor complex; 5-HT3A/E receptor complex; 5HT3A/E receptor complex; 5-HT-3A/E-R complex; 5-HT3A/ER complex; 5HT3A/ER complex; HT-R3-A/E complex; HTR3-A/E complex; Serotonin-gated receptor channel; Serotonin 3 (5-HT3) receptor; 5-hydroxytryptamine-3A/E ion channel receptor complex; 5-hydroxytryptamine-3A/E cation-selective channel receptor complex; 5-hydroxytryptamine-3A/E cation channel receptor complex; 5-hydroxytryptamine receptor 3A/E complex

Inward-rectifying, ligand-gated ion channel, which when activated by 5-hydroxytryptamine (5-HT, serotonin) causes fast neuronal depolarization and excitation or modulation of neurotransmitter release depending on their neuronal localisation (central and/or peripheral nervous system). A cation-specific, but otherwise relatively non-selective, ion channel with low conductance. Ca2+-permeability is related to subunit composition with 5HT3A homopentamers being more permeable than 5HT3A/B heteropentamers. Found pre- and post-synaptically but with different properties - pre-synaptic 5-HT3 receptors are predominantly calcium-permeant while post-synaptic receptors are permeant to Na+ and K+. Also Mg2+ permeant. Pre-synaptic depolarisations are generally slower than post-synaptic depolarisations. 5-HT3 receptors increase the frequency of spontaneous excitatory post-synaptic currents (sEPSCs) or miniature EPSCs (mEPSCs). These may be related to 5-HT3-induced depolarisation of pre-synaptic membranes and subsequent activation of cholinergic or glutamatergic neurotransmissions or evoked excitatory post-synaptic currents (eEPSCs) or spontaneous inhibitory post-synaptic currents (sIPSCs) related to GABAergic neurotransmissions post-synaptic 5-HT3 receptor activation. 5-HT3E subunits are exclusively expressed in the gastrointestinal (GI) tract where serotonin mediates control over a variety of physiological functions such as the contraction/relaxation of smooth muscle, and peristaltic and secretory reflexes, directly or indirectly through intrinsic primary afferent neurons. Plays an important role in the regulation of inflammation and immune responses in the peripheral nervous system. Activation of 5-HT3 receptors on visceral afferents in some irritable bowel syndrome (IBS) patients results in visceral hypersensitivity. Chaperone proteins assist assembly, modifications and export from the ER followed by transport in vesicle-like structures along microtubules to the plasma membrane where they typically form clusters in F-actin-rich regions.

Properties: Pentamer that forms a central channel. Each subunit consists of a large, N-terminal, extracellular domain, four transmembrane (TM) domains (M1-M4), of which M2 lines the channel, as well as intra- and extracellular loops connecting the TM domains and an extracellular C-terminus. Cation selectivity is determined by the M2 TM domain as well as the cytoplasmic M3-M4 loop while conductance efficiency is related to residues in the M3-M4 loop. The 5-HT3A subunits, at least, are N-glycosylated and phosphorylated in the cytoplasmic M3-M4 loop. The 5-HT3A subunit exists as different splice variants in different mammalian species, some of which are only functional in complex with canonical chains.

Gene Ontology: transmembrane transport (GO:0055085); serotonin binding (GO:0051378); serotonin-gated cation-selective channel activity (GO:0022850); serotonin-activated cation-selective channel complex (GO:1904602); serotonin receptor signaling pathway (GO:0007210)